Possible Homo sapiens genes, matched automatically to the figure's text: BAX, NOX4, GPX1, STAT1, STAT3
Possible Mus musculus genes, matched automatically to the figure's text: Bax, Nox4, Gpx1, Stat1, Stat3, Ad

Caption: Neuroprotective functions of resveratrol in AD pathogenesis. (1) APP is cleaved by β- and γ-secretases and the production of Aβ aggregates together. (2) Resveratrol promotes the intracellular clearance of Aβ without influencing the generation of Aβ, by activating AMPK independently of SIRT1. (3) The phosphorylation of PKC, mainly PKC-δ, is induced by resveratrol and consequently plays a major role in the neuroprotective properties against Aβ-induced toxicity. (4) Resveratrol reduces the generations of Aβ-Fe, Aβ-Cu, and Aβ-Zn and thus reduces their toxicity. (5) ROS is produced by damaged mitochondria during oxidative stress, mainly iNOS and COX-2, and plays an important role in apoptosis. Resveratrol reduces iNOS and COX-2 levels and increases the production of HO-1 to attenuate oxidative damage. (6) Resveratrol decreases the expression of the ROS-producing enzyme Nox4 but increases the expression of ROS-inactivating enzymes, SOD1 and GPx1. (7) Resveratrol influences the Aβ-induced apoptotic signaling pathway, including restoring the decrease of Bcl-XL expression, inhibiting the expression of Bax, blocking the activation of JNK, and suppressing the increase of NF-κB DNA binding. (8) Resveratrol can inhibit PGE2 formation by activated microglial cells. (9) Aβ aggregation is responsible for the activation of astrocytes and microglia, which excrete cytokines, such as IL-1β, IL-6, and TNF-α, which all were transcriptionally controlled by NF-κB. Resveratrol inhibits the increase of STAT1, STAT3, and IκBα phosphorylation.
Paper: Resveratrol as a Therapeutic Agent for Alzheimer's Disease. Teng Ma, et al. Biomed Res Int. 2014;2014:350516. PMC4261550, F1
Pathway figure: Neuroprotective functions of resveratrol in AD pathogenesis
